A KEGG ortholog group

[Pathways]
Cellular senescence (map04218)

[Diseases]
Oocyte/zygote/embryo maturation arrest (H01897)

[Functional classification]
KEGG Orthology (KO) > Brite Hierarchies > Protein families: genetic information processing > Messenger RNA biogenesis
Messenger RNA biogenesis > Eukaryotic type > mRNA surveillance and transport factors > mRNA cycle factors > Common to processing body (P body) and stress granule

This ortholog is butyrate response factor.
KEGG ortholog K18753
Symbol: ZFP36L

[Genes in model organisms]
Homo sapiens (human): ZFP36L1, ZFP36L2
Mus musculus (house mouse): Zfp36l1, Zfp36l2, Zfp36l3
Rattus norvegicus (rat): Zfp36l1, Zfp36l2, Zfp36l3
Danio rerio (zebrafish): sb:cb81, zfp36l1b, zfp36l2, zfp36l1a, zgc:114130

[References]
Blackshear PJ et al. Polymorphisms in the genes encoding members of the tristetraprolin family of human tandem CCCH zinc finger proteins. Prog Nucleic Acid Res Mol Biol 75:43-68 (2003) doi:10.1016/S0079-6603(03)75002-8
